Left side:
- N-tetracosanoylsphinganine: CHEBI:52961; formula C42H85NO3, charge 0; SMILES CCCCCCCCCCCCCCCCCCCCCCCC(=O)N[C@@H](CO)[C@H](O)CCCCCCCCCCCCCCC
- a 1,2-diacyl-sn-glycero-3-phospho-(1D-myo-inositol) [1-phosphatidyl-1D-myo-inositol(1−)]: CHEBI:57880; formula C11H16O13PR2, charge -1; SMILES *C(=O)OC[C@H](COP(=O)([O-])O[C@@H]1[C@H](O)[C@H](O)[C@@H](O)[C@H](O)[C@H]1O)OC(*)=O
Right side:
- N-tetracosanoylsphinganine-(1D-myo-inositol) [Ins-1-P-Cer(d18:0/24:0)(1−)]: CHEBI:65091; formula C48H95NO11P, charge -1; SMILES CCCCCCCCCCCCCCCCCCCCCCCC(=O)N[C@@H](COP(=O)([O-])O[C@@H]1[C@H](O)[C@H](O)[C@@H](O)[C@H](O)[C@H]1O)[C@H](O)CCCCCCCCCCCCCCC
- a 1,2-diacyl-sn-glycerol [1,2-diacyl-sn-glycerol]: CHEBI:17815; formula C5H6O5R2, charge 0; SMILES [1*]C(=O)OC[C@H](CO)OC([2*])=O
Reaction SMILES (left to right): CCCCCCCCCCCCCCCCCCCCCCCC(=O)N[C@@H](CO)[C@H](O)CCCCCCCCCCCCCCC.*C(=O)OC[C@H](COP(=O)([O-])O[C@@H]1[C@H](O)[C@H](O)[C@@H](O)[C@H](O)[C@H]1O)OC(*)=O>>CCCCCCCCCCCCCCCCCCCCCCCC(=O)N[C@@H](COP(=O)([O-])O[C@@H]1[C@H](O)[C@H](O)[C@@H](O)[C@H](O)[C@H]1O)[C@H](O)CCCCCCCCCCCCCCC.[1*]C(=O)OC[C@H](CO)OC([2*])=O
Status: approved, chemically balanced.

These participants make up RHEA:33723: N-tetracosanoylsphinganine + a 1,2-diacyl-sn-glycero-3-phospho-(1D-myo-inositol) = N-tetracosanoylsphinganine-(1D-myo-inositol) + a 1,2-diacyl-sn-glycerol
Specific form of: an N-acylsphinganine + a 1,2-diacyl-sn-glycero-3-phospho-(1D-myo-inositol) = an N-acylsphinganine-(1D-myo-inositol) + a 1,2-diacyl-sn-glycerol (RHEA:33475)
